EC 4.2.1.177: (2S)-3-sulfopropanediol dehydratase

Other names: (S)-DHPS dehydratase
Class: Lyases (EC 4.-.-.-) > Carbon-oxygen lyases (EC 4.2.-.-) > Hydro-lyases (EC 4.2.1.-)
Reaction catalysed:
- (2S)-3-sulfopropanediol = 3-oxopropane-1-sulfonate + H2O
Rhea reactions: (2S)-3-sulfopropanediol = 3-oxopropane-1-sulfonate + H2O (RHEA:68600)
Comments:
- The enzyme, characterized from the bacterium Klebsiella oxytoca, participates in (2S)-2,3-dihydroxypropane-1-sulfonate degradation.
- The active form of the enzyme contains a glycyl radical that is generated by a dedicated activating enzyme via chemistry involving S-adenosyl-L-methionine (AdoMet) and a [4Fe-4S] cluster.
Pathways recorded on its proteins:
- Organosulfur degradation; alkanesulfonate degradation (1)

Swiss-Prot proteins (1 in 1 organisms):
- Klebsiella oxytoca: hpfG (A0A318FL05)
